EC 1.6.2.2: cytochrome-b5 reductase (BRENDA) (part 2 of 6)
Function in Homo sapiens: malfunction (the cytochrome b5/cytochrome b5 reductase system is a viable reductant for cytoglobin in vivo) [Amdahl 2017]; physiological function (the enzyme up-regulates the expression of genes that negatively modulate angiogenesis in nasopharyngeal carcinoma cells and down-regulates the expression of vascular endothelial growth factor to reduce angiogenesis, thereby suppressing tumor formation) [Ming 2015]; malfunction (autosomal cytochrome b5 reductase gene deficiency manifests with the accumulation of oxidized Fe3+ and recessive congenital methemoglobinemia in humans) [Elahian 2014]; physiological function (NADH-cytochrome-b5 reductase 3 is the principal reductase involved in the mitochondrial amidoxime reducing component enzyme system and is an essential component of N reductive metabolism in human cells) [Plitzko 2016]; physiological function (the enzyme regulates nitric oxide diffusion in the artery wall) [Rahaman 2015]; physiological function (NADH-cytochrome b5 reductase 3 promotes colonization and metastasis formation in estrogen receptor-negative breast cancer) [Lund 2015]; physiological function (Cb5R can use O2 as an electron acceptor using NADH as substrate. Cb5R uses one NADH molecule to reduce two O2 molecules, leading to production of superoxide anion radicals. Cytochrome c binds to purified Cb5R isoforms with dissociation constants similar to the Km values for the cytochrome c-stimulated superoxide anion radical production by Cb5R isoforms and close to the Km value obtained for the NADH-dependent production of superoxide anion radicals by synaptic plasma membrane vesicles) [Samhan-Arias 2018]; metabolism (cytochrome b5 reductase mediates redox cycling of a variety of quinones generating superoxide anion, hydrogen peroxide, and, in the presence of transition metals, hydroxyl radicals. Redox cycling activity is oxygen-dependent and preferentially utilizes NADH as a cosubstrate. Quinone redox cycling inhibits reduction of cytochrome b5 by cytochrome b5 reductase under aerobic conditions) [Szilagyi 2018]
Expression in Homo sapiens: down-regulated (enzyme transcript levels are decreased in nasopharyngeal carcinoma cell lines and tumor biopsies) [Xiao 2014]
Localisation in Homo sapiens: cytosol [Kitajima 1981, Hultquist 1978, Zambo 2016]; membrane [Kitajima 1981, Shirabe 1989, Tauber 1985, Elahian 2012]; membrane (cytoplasmic side of erythrocyte membrane) [Palmieri 1990]; cytosol (may be a proteolytic product of the membrane enzyme) [Kitajima 1983]; endoplasmic reticulum [Kitajima 1983, Hultquist 1978, Mokashi 2003]; soluble (formed by alternative splicing) [Bando 2004]; endoplasmic reticulum membrane [Bello 2003]; mitochondrial outer membrane [Bello 2003]; microsome [Kurian 2004, Saulter 2005, Elahian 2014]; microsome (Cyb5R3) [Deng 2010]; cytoplasm (soluble isozyme) [Elahian 2012]; lysosome [Elahian 2012]; microsome (the microsomal isozyme consists of one hydrophobic membrane-anchoring domain and a larger hydrophilic flavin catalytic domain) [Elahian 2012]; mitochondrion [Elahian 2012]; soluble [Elahian 2014]
Source tissue in Homo sapiens: erythrocyte (soluble form) [Kitajima 1981, Palmieri 1990, Shirabe 1989, Takano 1987, Kitajima 1983, Yubisui 1980, Hultquist 1978]; liver [Shirabe 1989, Kitajima 1983, Mota Vieira 1994, Kurian 2004, Kurian 2006, Saulter 2005, Elahian 2014]; neutrophil [Tauber 1985, Badwey 1983]; erythrocyte [Mota Vieira 1994, Bando 2004, Elahian 2014]; spermatozoon [Baker 2005]; HeLa cell (highest activity in confluently grown cells) [Bello 2003]; erythrocyte (Cytb5r enzyme activity is drastically reduced in all patients with recessive hereditary methemoglobinemia. Eight different mutations are detected among the twelve mutated alleles identified) [Fermo 2008]; erythrocyte (contains the soluble isozyme but no microsomal isozyme) [Elahian 2012]; neuroblastoma cell [Hyun 2015]; SH-SY5Y cell [Hyun 2015]; CNE-2 cell [Ming 2015, Xiao 2014]; HONE-1 cell [Ming 2015, Xiao 2014]; nasopharyngeal carcinoma cell [Ming 2015, Xiao 2014]; HEK-293 cell [Plitzko 2016]; HEK-293T cell [Zambo 2016]; Hep-G2 cell [Zambo 2016]; breast carcinoma cell [Lund 2015]; M-4A4 cell [Lund 2015]; NM2C5 cell [Lund 2015]; C666-1 cell [Xiao 2014]; CNE-1 cell [Xiao 2014]; HNE-1 cell [Xiao 2014]; NPC-TW03 cell [Xiao 2014]
Post-translational modification in Homo sapiens: lipoprotein (myristic acid at NH2-terminus, amide bond, no ester bond) [Shirabe 1989, Murakami 1989]
Variants in Homo sapiens: K110A (200fold elevated Km value for NADH, 85% of kcat) [Fujimoto 1993]; K110M (1120fold elevated Km value for NADH) [Fujimoto 1993]; K110R (similar kinetic properties as wild-type) [Fujimoto 1993]; K125A (5.3fold elevated Km value for cytochrome b5) [Kawano 1998]; K163A (5.7fold elevated Km value for cytochrome b5) [Kawano 1998]; K41A (6.3fold elevated Km value for cytochrome b5) [Kawano 1998]; P275L (natural mutant from a patient with recessive congenital methemoglobinemia. Significant decrease in the affinity toward the physiological reducing substrate, NADH, without affecting the activity) [Percy 2006a]; G75S (natural mutation isolated in patient with recessive congenital methemoglobinaemia. Mutant retains stoichiometric levels of FAD, but shows decreased catalytic efficiency and reduced protein stability) [Percy 2006b]; G75S/V252M (natural mutation isolated in patient with recessive congenital methemoglobinaemia. Mutant retains stoichiometric levels of FAD, but shows decreased catalytic efficiency and reduced protein stability) [Percy 2006b]; V252M (natural mutation isolated in patient with recessive congenital methemoglobinaemia. Mutant retains stoichiometric levels of FAD, but shows decreased catalytic efficiency and reduced protein stability) [Percy 2006b]; A178T (natural mutation found in patient with type I recessive congenital methaemoglobinaemia, 16.6% of wild-type enzyme activity) [Percy 2005]; D239G (natural mutation found in patient with type I recessive congenital methaemoglobinaemia, mutation of NADH-binding lobe. Mutant shows decreased specificity for NADH and increased specificity for NADPH, 28.5% of wild-type enzyme activity) [Percy 2005]; E255- (natural mutation found in patient with type I recessive congenital methaemoglobinaemia, mutation of NADH-binding lobe. Mutant retains stoichiometric levels FAD comparable to wild-type) [Percy 2005]; G291D (natural mutation found in patient with type I recessive congenital methaemoglobinaemia, mutation of NADH-binding lobe. Mutant retains stoichiometric levels FAD comparable to wild-type and 35.2% of wild-type enzyme activity) [Percy 2005]; R159-/D239G (natural mutation found in patient with type I recessive congenital methaemoglobinaemia, 40.8% of wild-type enzyme activity) [Percy 2005]; G143D (mutation in the NADH-cytochrome b5 reductase gene in an Indian patient with type I recessive hereditary methemoglobinemia) [Kedar 2008]; naturally occurring mutations of CYB5R3 detected in patients with recessive congenital methaemoglobinaemia [Percy 2008a]
Variants in Homo sapiens: I85S (mutation in patients with recessive congenital methaemoglobinaemia) [Percy 2008b]; V253M (mutation in patients with recessive congenital methaemoglobinaemia) [Percy 2008b]; L218P (the mutation is associated with type I recessive congenital methemoglobinemia) [Arikoglu 2009]; A179T (naturally occuring mutation causing the RCM phenotype depending on homozygosity/heterozygosity or other additional mutations) [Elahian 2012]; A179V (naturally occuring mutation causing the RCM phenotype depending on homozygosity/heterozygosity or other additional mutations) [Elahian 2012]; C204R (naturally occuring mutation causing the RCM phenotype depending on homozygosity/heterozygosity or other additional mutations) [Elahian 2012]; C204Y (naturally occuring mutation causing the RCM phenotype depending on homozygosity/heterozygosity or other additional mutations) [Elahian 2012]; D239T (the mutation changes the enzme preference for NADH to one for NADPH. Diseases related to CyB5R dysfunctions due to mutations in the gene encoding the enzyme, detailed overview) [Elahian 2012]; D240G (naturally occuring mutation causing the RCM phenotype depending on homozygosity/heterozygosity or other additional mutations) [Elahian 2012]; E213K (naturally occuring mutation causing the RCM phenotype depending on homozygosity/heterozygosity or other additional mutations) [Elahian 2012]; F157C (naturally occuring mutation causing the RCM phenotype depending on homozygosity/heterozygosity or other additional mutations) [Elahian 2012]; G144D (naturally occuring mutation causing the RCM phenotype depending on homozygosity/heterozygosity or other additional mutations) [Elahian 2012]; G292D (naturally occuring mutation causing the RCM phenotype depending on homozygosity/heterozygosity or other additional mutations) [Elahian 2012]; G72A (naturally occuring mutation causing the RCM phenotype depending on homozygosity/heterozygosity or other additional mutations) [Elahian 2012]; G76S (naturally occuring mutation causing the RCM phenotype depending on homozygosity/heterozygosity or other additional mutations) [Elahian 2012]; I216T (naturally occuring mutation causing the RCM phenotype depending on homozygosity/heterozygosity or other additional mutations) [Elahian 2012]; I85S (naturally occuring mutation causing the RCM phenotype depending on homozygosity/heterozygosity or other additional mutations) [Elahian 2012]; L149P (naturally occuring mutation causing the RCM phenotype depending on homozygosity/heterozygosity or other additional mutations) [Elahian 2012]
Variants in Homo sapiens: L217P (naturally occuring mutation causing the RCM phenotype depending on homozygosity/heterozygosity or other additional mutations) [Elahian 2012]; L239R (naturally occuring mutation causing the RCM phenotype depending on homozygosity/heterozygosity or other additional mutations) [Elahian 2012]; L73P (naturally occuring mutation causing the RCM phenotype depending on homozygosity/heterozygosity or other additional mutations) [Elahian 2012]; M127V (naturally occuring mutation causing the RCM phenotype depending on homozygosity/heterozygosity or other additional mutations) [Elahian 2012]; P145L (naturally occuring mutation causing the RCM phenotype depending on homozygosity/heterozygosity or other additional mutations) [Elahian 2012]; P145S (naturally occuring mutation causing the RCM phenotype depending on homozygosity/heterozygosity or other additional mutations) [Elahian 2012]; P276L (naturally occuring mutation causing the RCM phenotype depending on homozygosity/heterozygosity or other additional mutations) [Elahian 2012]; P65L (naturally occuring mutation causing the RCM phenotype depending on homozygosity/heterozygosity or other additional mutations) [Elahian 2012]; P96H (naturally occuring mutation causing the RCM phenotype depending on homozygosity/heterozygosity or other additional mutations) [Elahian 2012]; R241G (naturally occuring mutation causing the RCM phenotype depending on homozygosity/heterozygosity or other additional mutations) [Elahian 2012]; R259W (naturally occuring mutation causing the RCM phenotype depending on homozygosity/heterozygosity or other additional mutations) [Elahian 2012]; R46W (naturally occuring mutation causing the RCM phenotype depending on homozygosity/heterozygosity or other additional mutations) [Elahian 2012]; R50Q (naturally occuring mutation causing the RCM phenotype depending on homozygosity/heterozygosity or other additional mutations) [Elahian 2012]; R58Q (naturally occuring mutation causing the RCM phenotype depending on homozygosity/heterozygosity or other additional mutations) [Elahian 2012]; S128P (naturally occuring mutation causing the RCM phenotype depending on homozygosity/heterozygosity or other additional mutations) [Elahian 2012]; S54R (naturally occuring mutation causing the RCM phenotype depending on homozygosity/heterozygosity or other additional mutations) [Elahian 2012]; V106M (naturally occuring mutation causing the RCM phenotype depending on homozygosity/heterozygosity or other additional mutations) [Elahian 2012]
Variants in Homo sapiens: V253M (naturally occuring mutation causing the RCM phenotype depending on homozygosity/heterozygosity or other additional mutations) [Elahian 2012]; V172L (the mutation leads to recessive congenital methaemoglobinaemia type I) [Rawa 2013]
Subunits in Homo sapiens: x * 32000, enzyme from erythrocyte cytosol and liver microsomal enzyme solubilized with cathepsin D, SDS-PAGE [Kitajima 1983]; x * 36000, enzyme from erythrocyte membrane, SDS-PAGE [Kitajima 1983]; x * 32000, enzyme from liver microsomes solubilized with Triton X-100, SDS-PAGE [Kitajima 1983]; x * 59000, SDS-PAGE [Zambo 2016]; x * 34000, SDS-PAGE [Rahaman 2015]
Molecular weight in Homo sapiens: 33000 Da (recombinant enzyme, gel filtration) [Shirabe 1989]; 32000 Da (x * 32000, enzyme from erythrocyte cytosol and liver microsomal enzyme solubilized with cathepsin D, SDS-PAGE) [Kitajima 1983]; 32000 Da (x * 32000, enzyme from liver microsomes solubilized with Triton X-100, SDS-PAGE) [Kitajima 1983]; 36000 Da (x * 36000, enzyme from erythrocyte membrane, SDS-PAGE) [Kitajima 1983]; 32000 Da (SDS-PAGE) [Baker 2005]; 36000 Da (SDS-PAGE, 32000 Da protein + 4000 Da His-tag) [Kurian 2004]
pH optimum in Homo sapiens: 5.2 (NADH-methemoglobin-ferrocyanide) [Kitajima 1981]; 6.5-8.5 (NADH-ferricyanide) [Kitajima 1981]; 5.7-8 (rapid decrease above) [Badwey 1983]; 6.8 (reduction of cytochrome c) [Barham 1996a]; 7.2-8.4 (assay at, dependent on assay method) [Elahian 2012]
pH range in Homo sapiens: 5-8 (depending on acceptor) [Kitajima 1981]
pH stability in Homo sapiens: 7.5-8.1 [Hultquist 1978]
Stability in Homo sapiens: enzyme from erythrocyte loses its activity in the absence of EDTA after 5 d at 4°C [Hultquist 1978]
Storage in Homo sapiens: -20°C, pH 7.5-8.1, 0.5 mM EDTA, protein concentration above 0.02 mg/ml [Hultquist 1978]; 4°C, phosphate buffered saline, pH 7.4, protein concentration 2-3 mg/ml, stable for 3 weeks [Kurian 2004]
Crystal structure in Homo sapiens: vapor equilibrium method, 3.6% protein solution, 30% polyethyleneglycol 4000, preliminary X-ray data [Takano 1987]; sitting-drop vapor diffusion method [Bando 2004]; sitting drop vapor diffusion method, using 2 M (NH4)2SO4, 100 mM sodium/potassium phosphate, pH 6.2, 200 mM Li2SO4, at 4°C [Deng 2010]; structure of a construct comprising the naturally fused CHORD-Sgt1 and b5R domains with bound FAD and NAD+ or NADP+. The linker between the CHORD-Sgt1 and b5R cores is more ordered than predicted, with much of it extending the beta-sandwich motif of the CHORD-Sgt1 domain. This limits the flexibility between the two domains [Benson 2019]
Cloning in Homo sapiens: expression in Escherichia coli [Rigby 1989, Shirabe 1989, Benson 2019]; cloning of cDNA [Yubisui 1987]; expression of wild-type, K110A, K110M and K110R mutant enzymes in Escherichia coli [Fujimoto 1993]; expression of wild-type, K41A and K125A mutant enzyme in Escherichia coli [Kawano 1998]; expressed in Escherichia coli as alpha-thrombin-cleavable fusion protein [Bando 2004]; enzyme coexpressed together with cytochrome b5 and CYP2E1or with CYP2E1 but without cytochrome b5 in Salmonella typhimurium strain 7108 [Mokashi 2003]; expressed in COS-7 cells [Baker 2005]; expressed in Escherichia coli as His-tag fusion protein [Kurian 2004]; expressed in Escherichia coli BL21(DE3) cells [Deng 2010]; heterologous expression in Escherichia coli or in yeast cells via different expression vectors, in Aspergillus oryzae using pNGA142, Salmonella typhimurium using pIN, in Spodoptera frugiperda Sf9 insect cells using pFASTBAC baculovirus vectors, in cell-free systems, in plant cells using pRT, in lymphoid cells using Epstein-Barr virus, and in CHO cells using SV40 transfection method [Elahian 2012]; expressed in Escherichia coli SoluBL21 cells [Rahaman 2015]
Purification in Homo sapiens: recombinant enzyme [Shirabe 1989]; recombinant wild-type, K110A, K110M and K110R mutant enzyme [Fujimoto 1993]; recombinant wild-type, K41A, K125A and K163A mutant enzyme [Kawano 1998]; recombinant protein [Kurian 2004]; Ni2+-NTA bead chromatography, HiTrap Q column chromatography, HiTrap phenyl column chromatography, and Superdex 200 gel filtration [Deng 2010]; native membrane-bound isozyme by solubiization from membranes, anion exchange chromatography, and affinity chromatography [Elahian 2012]; DEAE-cellulose column chromatography, DEAE-Sepharose column chromatography, DEAE-Trisacryl column chromatography, agarose-hexane-NAD column chromatography, ADP-agarose column chromatography, 5'-AMP-Sepharose column chromatography, blue-Ultrogel column chromatography, octylamino-Sepharose column chromatography, blue 2-Sepharose column chromatography, Sephadex G-100 gel filtration, 5'-ADP-hexane-agarose column chromatography, hydroxyapatite column chromatography, CM-Sephadex gel filtration, or NAD agarose column chromatography [Elahian 2014]; Ni-NTA column chromatography [Rahaman 2015]
Application in Homo sapiens: medicine (potentially an important enzyme required for the reductive activation of bioreductive drugs that can be used in the treatment of solid tumours) [Barham 1996a]; medicine (natural mutant P275L from a patient with recessive congenital methemoglobinemia shows significant decrease in the affinity toward the physiological reducing substrate, NADH, without affecting the activity) [Percy 2006a]; medicine (isolation of mutations leading to type I recessive congenital methaemoglobinaemia) [Percy 2005]; medicine (reduction of arylhydroxylamine carcinogens by enzyme and ferricytochrome b5 as a source of individual variability with respect to cancer susceptibility following exposure to arylhydroxylamines) [Kurian 2006]; medicine (enzyme and cytochrome b5 play a direct role in metabolic activation of antimicrobial prodrug DB289 to furamidine) [Saulter 2005]; medicine (to establish a diagnosis of recessive congenital methaemoglobinaemia (RCM), it is important to demonstrate enzyme deficiency of cb5r and this is usually done using a spectrophotometric method,. RCM type I patients manifest a deficiency of cb5r in erythrocytes only whereas type II patients harbour the deficiency in both erythrocytes and leucocytes) [Percy 2008a]; analysis (potential use of the enzyme as biosensor) [Elahian 2012]; diagnostics (potential use of the enzyme in diagnostic areas) [Elahian 2012]; industry (potential use of the enzyme in the food industry) [Elahian 2012]
Names used in Homo sapiens: diaphorase I [Kurian 2004]; NADH-cytochrome b5 reductase [Kedar 2008, Fermo 2008, Percy 2008b, Arikoglu 2009, Rawa 2013]; DIA1 [Fermo 2008]; CYB5R3 [Percy 2008a, Deng 2010, Rahaman 2015, Lund 2015]; b5 plusb5R [Deng 2010]; b5/b5R [Deng 2010]; B5R (cytochrome b5 reductase domain of Ncb5or) [Deng 2010]; Cyb5R4 [Deng 2010, Benson 2019]; cytochrome b5 reductase [Deng 2010, Elahian 2012, Hyun 2015]; NADH cytochrome b5 oxidoreductase [Deng 2010, Zambo 2016]; Ncb5or [Deng 2010, Zambo 2016, Benson 2019]; cb5r [Arikoglu 2009, Rawa 2013]; CyB5R [Elahian 2012, Amdahl 2017, Elahian 2014, Plitzko 2016]; B5R [Hyun 2015]; cytochrome b5 reductase 3 [Amdahl 2017, Rahaman 2015]; CYB5R2 [Ming 2015, Xiao 2014]; cytochrome b5 reductase 2 [Ming 2015, Xiao 2014]; NADH-cytochrome-b5 reductase 3 [Plitzko 2016]; methemoglobin reductase [Rahaman 2015]; NADH: ferricytochrome b5 oxidoreductase [Rahaman 2015]; NADH-cytochrome b5 reductase 3 [Lund 2015]

References:
[Kitajima 1981] Kitajima, S.; Yasukochi, Y.; Minakami, S. Purification and properties of human erythrocyte membrane NADH-cytochrome b5 reductase (1981), Arch. Biochem. Biophys., 210, 330-339.
[Rigby 1989] Rigby, J.S.; Bull, P.C.; Ashworth, A.; Shephard, E.A.; Santisteban, I.; Phillips, I.R. Isolation and characterization of genes coding for cytochrome b5 and cytochrome-b5 reductase (1989), Biochem. Soc. Trans., 17, 194-195.
[Palmieri 1990] Palmieri, D.A.; Rangachari, A.; Butterfield, D.A. Effects of domain-specific erythrocyte membrane modulators on acetylcholinesterase and NADH:cytochrome b5 reductase activities (1990), Arch. Biochem. Biophys., 280, 224-228.
[Shirabe 1989] Shirabe, K.; Yubisui, T.; Takeshita, M. Expression of human erythrocyte NADH-cytochrome b5 reductase as an alpha-thrombin-cleavable fused protein in Escherichia coli (1989), Biochim. Biophys. Acta, 1008, 189-192.
[Murakami 1989] Murakami, K.; Yubisui, T.; Takeshita, M.; Miyata, T. The NH2-terminal structures of human and rat liver microsomal NADH-cytochrome b5 reductases (1989), J. Biochem., 105, 312-317.
[Takano 1987] Takano, T.; Ogawa, K.; Sato, M.; Bando, S.; Yubisui, T. Preliminary X-ray data of NADH-cytochrome b5 reductase from human erythrocytes (1987), J. Mol. Biol., 195, 749-750.
[Tauber 1985] Tauber, A.I.; Wright, J.; Higson, F.K.; Edelman, S.A.; Waxman, D.J. Purification and characterization of the human neutrophil NADH-cytochrome b5 reductase (1985), Blood, 66, 673-678.
[Kitajima 1983] Kitajima, S.; Minakami, S. Human NADH-cytochrome b5 reductases: comparison among those of erythrocyte membrane, erythrocyte cytosol, and liver microsomes (1983), J. Biochem., 93, 615-620.
[Badwey 1983] Badwey, J.A.; Tauber, A.I.; Karnovsky, M.L. Properties of NADH-cytochrome-b5 reductase from human neutrophils (1983), Blood, 62, 152-157.
[Yubisui 1980] Yubisui, T.; Takeshita, M. Characterization of the purified NADH-cytochrome b5 reductase of human erythrocytes as a FAD-containing enzyme (1980), J. Biol. Chem., 255, 2454-2456.
[Hultquist 1978] Hultquist, D.E. Methemoglobin reduction system of erythrocytes (1978), Methods Enzymol., 52, 463-473.
[Yubisui 1987] Yubisui, T.; Naitoh, Y.; Zenno, S.; Tamura, M.; Takeshita, M.; Sakaki, Y. Molecular cloning of cDNAs of human liver and placenta NADH-cytochrome b5 reductase (1987), Proc. Natl. Acad. Sci. USA, 84, 3609-3613.
[Fujimoto 1993] Fujimoto, Y.; Shirabe, K.; Nagai, T.; Yubisui, T.; Takeshita, M. Role of Lys-110 of human NADH-cytochrome b5 reductase in NADH binding as probed by site-directed mutagenesis (1993), FEBS Lett., 322, 30-32.
[Mota Vieira 1994] Mota Vieira, L.; Kaplan, J.C.; Kahn, A.; Leroux, A. Heterogeneity of the rat NADH-cytochrome-b5-reductase transcripts resulting from multiple alternative first exons (1994), Eur. J. Biochem., 220, 729-737.
[Barham 1996a] Barham, H.M.; Inglis, R.; Chinje, E.C.; Stratford, I.J. Development and validation of a spectrophotometric assay for measuring the activity of NADH: cytochrome b5 reductase in human tumour cells (1996), Br. J. Cancer, 74, 1188-1193.
[Kawano 1998] Kawano, M.; Shirabe, K.; Nagai, T.; Takeshita, M. Role of carboxyl residues surrounding heme of human cytochrome b5 in the electrostatic interaction with NADH-cytochrome b5 reductase (1998), Biochem. Biophys. Res. Commun., 245, 666-669.
[Bando 2004] Bando, S.; Takano, T.; Yubisui, T.; Shirabe, K.; Takeshita, M.; Nakagawa, A. Structure of human erythrocyte NADH-cytochrome b5 reductase (2004), Acta Crystallogr. Sect. D, 60, 1929-1934.
[Mokashi 2003] Mokashi, V.; Li, L.; Porter, T.D. Cytochrome b5 reductase and cytochrome b5 support the CYP2E1-mediated activation of nitrosamines in a recombinant Ames test (2003), Arch. Biochem. Biophys., 412, 147-152.
[Baker 2005] Baker, M.A.; Krutskikh, A.; Curry, B.J.; Hetherington, L.; Aitken, R.J. Identification of cytochrome-b5 reductase as the enzyme responsible for NADH-dependent lucigenin chemiluminescence in human spermatozoa (2005), Biol. Reprod., 73, 334-42.
[Bello 2003] Bello, R.I.; Alcain, F.J.; Gomez-Diaz, C.; Lopez-Lluch, G.; Navas, P.; Villalba, J.M. Hydrogen peroxide- and cell-density-regulated expression of NADH-cytochrome b5 reductase in HeLa cells (2003), J. Bioenerg. Biomembr., 35, 169-179.
[Kurian 2004] Kurian, J.R.; Bajad, S.U.; Miller, J.L.; Chin, N.A.; Trepanier, L.A. NADH cytochrome b5 reductase and cytochrome b5 catalyze the microsomal reduction of xenobiotic hydroxylamines and amidoximes in humans (2004), J. Pharmacol. Exp. Ther., 311, 1171-1178.
[Percy 2006a] Percy, M.J.; Crowley, L.J.; Boudreaux, J.; Barber, M.J. Expression of a novel P275L variant of NADH:cytochrome b5 reductase gives functional insight into the conserved motif important for pyridine nucleotide binding (2006), Arch. Biochem. Biophys., 447, 59-67.
[Percy 2006b] Percy, M.J.; Crowley, L.J.; Roper, D.; Vulliamy, T.J.; Layton, D.M.; Barber, M.J. Identification and characterization of the novel FAD-binding lobe G75S mutation in cytochrome b(5) reductase: an aid to determine recessive congenital methemoglobinemia status in an infant (2006), Blood Cells Mol. Dis., 36, 81-90.
[Percy 2005] Percy, M.J.; Crowley, L.J.; Davis, C.A.; McMullin, M.F.; Savage, G.; Hughes, J.; McMahon, C.; Quinn, R.J.; Smith, O.; Barber, M.J.; Lappin, T.R. Recessive congenital methaemoglobinaemia: functional characterization of the novel D239G mutation in the NADH-binding lobe of cytochrome b5 reductase (2005), Br. J. Haematol., 129, 847-853.
[Kurian 2006] Kurian, J.R.; Chin, N.A.; Longlais, B.J.; Hayes, K.L.; Trepanier, L.A. Reductive detoxification of arylhydroxylamine carcinogens by human NADH cytochrome b5 reductase and cytochrome b5 (2006), Chem. Res. Toxicol., 19, 1366-1373.
[Saulter 2005] Saulter, J.Y.; Kurian, J.R.; Trepanier, L.A.; Tidwell, R.R.; Bridges, A.S.; Boykin, D.W.; Stephens, C.E.; Anbazhagan, M.; Hall, J.E. Unusual dehydroxylation of antimicrobial amidoxime prodrugs by cytochrome b5 and NADH cytochrome b5 reductase (2005), Drug Metab. Dispos., 33, 1886-1893.
[Kedar 2008] Kedar, P.S.; Warang, P.; Nadkarni, A.H.; Colah, R.B.; Ghosh, K. A novel G143D mutation in the NADH-cytochrome b5 reductase gene in an Indian patient with type I recessive hereditary methemoglobinemia (2008), Blood Cells Mol. Dis., 40, 323-327.
[Fermo 2008] Fermo, E.; Bianchi, P.; Vercellati, C.; Marcello, A.P.; Garatti, M.; Marangoni, O.; Barcellini, W.; Zanella, A. Recessive hereditary methemoglobinemia: two novel mutations in the NADH-cytochrome b5 reductase gene (2008), Blood Cells Mol. Dis., 41, 50-55.
[Percy 2008a] Percy, M.J.; Lappin, T.R. Recessive congenital methaemoglobinaemia: cytochrome b(5) reductase deficiency (2008), Br. J. Haematol., 141, 298-308.
[Percy 2008b] Percy, M.J.; Aslan, D. NADH-cytochrome b5 reductase in a Turkish family with recessive congenital methaemoglobinaemia type I (2008), J. Clin. Pathol., 61, 1122-1123.
[Deng 2010] Deng, B.; Parthasarathy, S.; Wang, W.; Gibney, B.R.; Battaile, K.P.; Lovell, S.; Benson, D.R.; Zhu, H. Study of the individual cytochrome b5 and cytochrome b5 reductase domains of Ncb5or reveals a unique heme pocket and a possible role of the CS domain (2010), J. Biol. Chem., 285, 30181-30191.
[Arikoglu 2009] Arikoglu, T.; Yarali, N.; Kara, A.; Bay, A.; Bozkaya, I.O.; Tunc, B.; Percy, M.J. A novel L218P mutation in NADH-cytochrome b5 reductase associated with type I recessive congenital methemoglobinemia (2009), Pediatr. Hematol. Oncol., 26, 381-385.
[Elahian 2012] Elahian, F.; Sepehrizadeh, Z.; Moghimi, B.; Mirzaei, S.A. Human cytochrome b5 reductase: structure, function, and potential applications (2012), Crit. Rev. Biotechnol., 2012, 1-11.
[Rawa 2013] Rawa, K.; Chelmecka-Hanusiewicz, L.; Plochocka, D.; Pawinska-Wasikowska, K.; Balwierz, W.; Burzynska, B. Characterization of a novel mutation in the NADH-cytochrome b5 reductase gene responsible for rare hereditary methaemoglobinaemia type I (2013), Acta Haematol., 130, 122-125 .
[Hyun 2015] Hyun, D.; Lee, G. Cytochrome b5 reductase, a plasma membrane redox enzyme, protects neuronal cells against metabolic and oxidative stress through maintaining redox state and bioenergetics (2015), Age (Dordr), 37, 122 .
[Amdahl 2017] Amdahl, M.B.; Sparacino-Watkins, C.E.; Corti, P.; Gladwin, M.T.; Tejero, J. Efficient reduction of vertebrate cytoglobins by the cytochrome b5/cytochrome b5 reductase/NADH system (2017), Biochemistry, 56, 3993-4004 .
[Ming 2015] Ming, H.; Lan, Y.; He, F.; Xiao, X.; Zhou, X.; Zhang, Z.; Li, P.; Huang, G. Cytochrome b5 reductase 2 suppresses tumor formation in nasopharyngeal carcinoma by attenuating angiogenesis (2015), Chin. J. Cancer, 34, 459-467 .
[Elahian 2014] Elahian, F.; Sepehrizadeh, Z.; Moghimi, B.; Mirzaei, S. Human cytochrome b5 reductase Structure, function, and potential applications (2014), Crit. Rev. Biotechnol., 34, 134-143 .
[Plitzko 2016] Plitzko, B.; Havemeyer, A.; Bork, B.; Bittner, F.; Mendel, R.; Clement, B. Defining the role of the NADH-cytochrome-b5 reductase 3 in the mitochondrial amidoxime reducing component enzyme system (2016), Drug Metab. Dispos., 44, 1617-1621 .
[Zambo 2016] Zambo, V.; Toth, M.; Schlachter, K.; Szelenyi, P.; Sarnyai, F.; Lotz, G.; Csala, M.; Kereszturi, E. Cytosolic localization of NADH cytochrome b5 oxidoreductase (Ncb5or) (2016), FEBS Lett., 590, 661-671 .
[Rahaman 2015] Rahaman, M.M.; Reinders, F.G.; Koes, D.; Nguyen, A.T.; Mutchler, S.M.; Sparacino-Watkins, C.; Alvarez, R.A.; Miller, M.P.; Cheng, D.; Chen, B.B.; Jackson, E.K.; Camacho, C.J.; Straub, A.C. Structure guided chemical modifications of propylthiouracil reveal novel small molecule inhibitors of cytochrome b5 reductase 3 that increase nitric oxide bioavailability (2015), J. Biol. Chem., 290, 16861-16872 .
[Lund 2015] Lund, R.R.; Leth-Larsen, R.; Caterino, T.D.; Terp, M.G.; Nissen, J.; Laenkholm, A.V.; Jensen, O.N.; Ditzel, H.J. NADH-cytochrome b5 reductase 3 promotes colonization and metastasis formation and is a prognostic marker of disease-free and overall survival in estrogen receptor-negative breast cancer (2015), Mol. Cell. Proteomics, 14, 2988-2999 .
[Xiao 2014] Xiao, X.; Zhao, W.; Tian, F.; Zhou, X.; Zhang, J.; Huang, T.; Hou, B.; Du, C.; Wang, S.; Mo, Y.; Yu, N.; Zhou, S.; You, J.; Zhang, Z.; Huang, G.; Zeng, X. Cytochrome b5 reductase 2 is a novel candidate tumor suppressor gene frequently inactivated by promoter hypermethylation in human nasopharyngeal carcinoma (2014), Tumour Biol., 35, 3755-3763 .
[Benson 2019] Benson, D.; Lovell, S.; Mehzabeen, N.; Galeva, N.; Cooper, A.; Gao, P.; Battaile, K.; Zhu, H. Crystal structures of the naturally fused CS and cytochrome b5 reductase (b5R) domains of Ncb5or reveal an expanded CS fold, extensive CS-b5R interactions and productive binding of the NAD(P)+ nicotinamide ring (2019), Acta Crystallogr. Sect. D, 75, 628-638 .
[Samhan-Arias 2018] Samhan-Arias, A.K.; Fortalezas, S.; Cordas, C.M.; Moura, I.; Moura, J.J.G.; Gutierrez-Merino, C. Cytochrome b5 reductase is the component from neuronal synaptic plasma membrane vesicles that generates superoxide anion upon stimulation by cytochrome c (2018), Redox Biol., 15, 109-114 .
[Szilagyi 2018] Szilagyi, J.T.; Fussell, K.C.; Wang, Y.; Jan, Y.H.; Mishin, V.; Richardson, J.R.; Heck, D.E.; Yang, S.; Aleksunes, L.M.; Laskin, D.L.; Laskin, J.D. Quinone and nitrofurantoin redox cycling by recombinant cytochrome b5 reductase (2018), Toxicol. Appl. Pharmacol., 359, 102-107 .